Complex: Cdc28p/Cln1p complex
Organism: Saccharomyces cerevisiae S288C
Source: CYC2008 curated catalogue

Subunits:
CDC28
CLN1

Method: Traceable author statement
References: PMID 8319908